Reaction: phenylacrylic acid decarboxylase
KEGG reaction R02952

Equation:
4-Coumarate <=> 4-Hydroxystyrene + CO2

Compounds:
- CO2 (C00011, CO2)
- 4-Coumarate (C00811, C9H8O3)
- 4-Hydroxystyrene (C05627, C8H8O)

Substrate-product pairs:
- 4-Coumarate / 4-Hydroxystyrene (RC00814)

Pathways:
- Phenylpropanoid biosynthesis (map00940)
- Biosynthesis of secondary metabolites (map01110)

Enzymes:
- phenacrylate decarboxylase (EC 4.1.1.102)

Orthologs:
- flavin prenyltransferase (ubiX, bsdB, K03186): budding yeast PAD1; E. coli ubiX
- phenacrylate decarboxylase (pad, pdc, K13727)
- phenacrylate decarboxylase (FDC1, K20039): budding yeast FDC1

Cross-references:
- RHEA: 33230
